C1a-C1b:*-C6a:C2y-C2y; C1y-C1x:C1a-*:C2y+C2y-C2y+C2y; C1y-C2y:*-*:C1b+C1z+C2y-C1b+C1z+C2y; C2y-C2x:C1a-*:C2y+C2y-C2y+C2y; N2x-N1x:*-*:C1z+C2y-C1z+C2y
KEGG reaction class RC01279 (atom-type changes at the reaction centre, the different atoms and the matched atoms)

[Substrate-product pairs]
- Precorrin 6Y / Precorrin 8X

[Reactions]
- 2 S-Adenosyl-L-methionine + Precorrin 6Y <=> 2 S-Adenosyl-L-homocysteine + Precorrin 8X + CO2 (R05149)

[Pathways]
- Porphyrin metabolism (rn00860)
- Metabolic pathways (rn01100)
- Biosynthesis of cofactors (rn01240)

[Orthologs]
- precorrin-6B C5,15-methyltransferase / cobalt-precorrin-6B C5,C15-methyltransferase [EC:2.1.1.132 2.1.1.289 2.1.1.196] (K00595)
